MNXR182163: RXN-11387.c.metaexp.NAD_NADH

Reaction: NADH + H(+) + gibberellin A12 + O2 = 16alpha, 17-epoxy gibberellin A12 + NAD(+) + H2O
Mass and charge balanced.
Compounds:
- NADH (MNXM10; chebi:57945), C21H27N7O14P2, charge -2, SMILES NC(=O)C1=CN([C@@H]2O[C@H](COP(=O)([O-])OP(=O)([O-])OC[C@H]3O[C@@H](N4C=NC5=C4N=CN=C5N)[C@H](O)[C@@H]3O)[C@@H](O)[C@H]2O)C=CC1
- H(+) (MNXM1; mnx:PROTON), H, charge 1, SMILES [H+]
- gibberellin A12 (MNXM496901; chebi:58627), C20H26O4, charge -2, SMILES C=C1C[C@]23C[C@H]1CC[C@H]2[C@]1(C)CCC[C@@](C)(C(=O)[O-])[C@H]1[C@@H]3C(=O)[O-]
- O2 (MNXM735438; chebi:15379), O2, charge 0, SMILES O=O
- 16alpha, 17-epoxy gibberellin A12 (MNXM741712; metacycM:CPD-12353), C20H26O5, charge -2, SMILES C[C@@]12CCC[C@@](C)(C(=O)[O-])[C@H]1[C@H](C(=O)[O-])[C@@]13C[C@@H](CC[C@@H]21)C1(CO1)C3
- NAD(+) (MNXM8; chebi:57540), C21H26N7O14P2, charge -1, SMILES NC(=O)C1=CC=C[N+]([C@@H]2O[C@H](COP(=O)([O-])OP(=O)([O-])OC[C@H]3O[C@@H](N4C=NC5=C4N=CN=C5N)[C@H](O)[C@@H]3O)[C@@H](O)[C@H]2O)=C1
- H2O (WATER; mnx:WATER), H2O, charge 0, SMILES [H]O[H]
EC numbers: 1.14.-.-

The same reaction in each source database:
- ModelSEED rxn37068 (RXN-11387.c.metaexp.NAD_NADH): NADH + O2 + H+ + Gibberellin A12 = H2O + NAD + 16alpha, 17-epoxy GA12
- ModelSEED rxn37070 (RXN-11387.r.metaexp.NAD_NADH): NADH + O2 + H+ + Gibberellin A12 = H2O + NAD + 16alpha, 17-epoxy GA12
